7,8-dihydroneopterin triphosphate biosynthesis in Caenorhabditis elegans

Class: Cofactor biosynthesis

Sub-pathway: 7,8-dihydroneopterin triphosphate from GTP
Step 1 of 1: GTP cyclohydrolase 1, gene cat-4, UniProt Q19980, EC 3.5.4.16
  GTP + H2O = 7,8-dihydroneopterin 3'-triphosphate + formate + H(+) [RHEA:17473]
